Reaction: cefaclor (MNXM727294) + H2O (WATER) = Substituted beta-amino acid (MNXM740674)
Not balanced or not checked.
Compounds:
- cefaclor (MNXM727294; chebi:3478), C15H14ClN3O4S, charge 0, SMILES N[C@@H](C(=O)N[C@@H]1C(=O)N2C(C(=O)O)=C(Cl)CS[C@H]12)C1=CC=CC=C1
- H2O (WATER; mnx:WATER), H2O, charge 0, SMILES [H]O[H]
- Substituted beta-amino acid (MNXM740674; sabiorkM:6865)

The same reaction in each source database:
- SABIO-RK: H2O + Cefaclor = Substituted beta-amino acid

Names: beta-lactamase
EC numbers: 3.5.2.6 (beta-lactamase)
Source identifiers: SABIO-RK 7966
MetaNetX MNXR133588
